Pathway figure: Intestinal iron uptake and its distribution to the reticuloendothelial system
Paper: Inflammation Mediated Hepcidin-Ferroportin Pathway and Its Therapeutic Window in Breast Cancer. Tewodros Shibabaw, et al. Breast Cancer (Dove Med Press). 2020;12:165-180. PMC7585830, F2
Text mining of the figure suggests these Homo sapiens genes: CP, SMG1, HEPH, STEAP3

Caption: Intestinal iron uptake and its distribution to the reticuloendothelial system. Dietary iron can be either in the form of heme or non-heme. DMT1 is a ferrous ion (Fe2+) transporter; hence, Fe3+ is reduced to Fe2+ by apical membrane ferrireductases enzyme, Dcytb. IREG1 (Iron-regulated transporter-1) also known as Fpn is an iron exporter transporter to the circulation.
